EC 4.1.3.44: tRNA 4-demethylwyosine synthase (AdoMet-dependent) (BRENDA)
Reaction: N1-methylguanine37 in tRNAPhe + pyruvate + S-adenosyl-L-methionine = 4-demethylwyosine37 in tRNAPhe + L-methionine + 5'-deoxyadenosine + CO2 + H2O
Class: Lyases > Carbon-carbon lyases > Oxo-acid-lyases
Synonyms: Taw1, tRNA wyosine derivatives biosynthesis protein Taw1, TYW1, YPL207W
MetaCyc pathways: 7-(3-amino-3-carboxypropyl)-wyosine biosynthesis; methylwyosine biosynthesis

Noma, A.; Kirino, Y.; Ikeuchi, Y.; Suzuki, T. Biosynthesis of wybutosine, a hyper-modified nucleoside in eukaryotic phenylalanine tRNA (2006), EMBO J., 25, 2142-2154.
Organisms: Saccharomyces cerevisiae, Saccharomyces cerevisiae ATCC 204508
Protein: TYW1 (Q08960) [Saccharomyces cerevisiae, Saccharomyces cerevisiae ATCC 204508]
Cofactors: [4Fe-4S]-center [Saccharomyces cerevisiae]
Function: physiological function (genes YPL207w, YML005w, YGL050w and YOL141w, named TYW1, TYW2, TYW3 and TYW4, respectively are essential for wybutosine synthesis. TYW1 is an iron-sulfur (Fe-S) cluster protein responsible for the tricyclic formation) [Saccharomyces cerevisiae]
Variants: C479A (mutation in the conserved C479xxxC483xxC486 motif of the radical-Ado-Met domain, complete loss of activity) [Saccharomyces cerevisiae]; C483A (mutation in the conserved C479xxxC483xxC486 motif of the radical-Ado-Met domain, complete loss of activity) [Saccharomyces cerevisiae]; C486A (mutation in the conserved C479xxxC483xxC486 motif of the radical-Ado-Met domain, complete loss of activity) [Saccharomyces cerevisiae]; E532A (mutation in a candidate GGE motif in the radical Ado-Met domain, no loss of activity) [Saccharomyces cerevisiae]; E550A (mutation in a candidate GGE motif in the radical Ado-Met domain, complete loss of activity) [Saccharomyces cerevisiae]
Names used: TYW1 [Saccharomyces cerevisiae]; YPL207W (locus name) [Saccharomyces cerevisiae]

Goto-Ito, S.; Ishii, R.; Ito, T.; Shibata, R.; Fusatomi, E.; Sekine, S.I.; Bessho, Y.; Yokoyama, S. Structure of an archaeal TYW1, the enzyme catalyzing the second step of wye-base biosynthesis (2007), Acta Crystallogr. Sect. D, 63, 1059-1068.
Organisms: Pyrococcus horikoshii, Pyrococcus horikoshii DSM 12428
Protein: taw1 (O59412) [Pyrococcus horikoshii, Pyrococcus horikoshii DSM 12428]
Cofactors: Fe-S center (residues Cys81, Cys85 and Cys88 are predicted to comprise the iron-sulfur cluster. In the crystal structure, their side chains face each other to create the cluster site) [Pyrococcus horikoshii]
Crystal structure: to 2.2 A resolution. The overall structure is a half-barrel structure, composed of six alpha-helices packed against a ten-stranded beta-sheet. Other alpha-helices and two long loops form the walls on both sides of the half-barrel. Construction of a docking model with the FeS clusters, AdoMet and the tRNA [Pyrococcus horikoshii]
Cloning: expression in Escherichia coli [Pyrococcus horikoshii]

Young, A.P.; Bandarian, V. Pyruvate is the source of the two carbons that are required for formation of the imidazoline ring of 4-demethylwyosine (2011), Biochemistry, 50, 10573-10575.
Organisms: Methanocaldococcus jannaschii, Methanocaldococcus jannaschii ATCC 43067
Protein: taw1 (Q57705) [Methanocaldococcus jannaschii, Methanocaldococcus jannaschii ATCC 43067]
Natural substrates and products: N1-methylguanine37 in tRNAPhe + pyruvate + S-adenosyl-L-methionine -> 4-demethylwyosine37 in tRNAPhe + L-methionine + 5'-deoxyadenosine + CO2 + H2O (enzyme catalyzes the condensation of N-methylguanosine with two carbon atoms from pyruvate to form 4-demethylwyosine, which is a common intermediate in the biosynthesis of all of the hypermodified RNA bases related to wybutosine. C2 and C3 of pyruvate are incorporated while C1 is not) [Methanocaldococcus jannaschii, Methanocaldococcus jannaschii ATCC 43067]
Substrates and products: the conserved Lys residue forms a Schiff base with pyruvate. Reductive cleavage of SAM leads to formation of dAdo radical, which propagates the radical to the m1G generating a substrate radical. Radical addition to C-2 of pyruvate followed by homolytic scission of the C-1-C-2 bond would generate an intermediate, which through transimmination and subsequent deprotonation, forms imG-14. The resulting formyl radical can either acquire an H-atom or undergo reduction and protonation to produce formate. Alternatively, oxidation of the formyl radical would generate CO2 [Methanocaldococcus jannaschii, Methanocaldococcus jannaschii ATCC 43067]
Purification: purified anaerobically and reconstituted with Fe and S. The reconstituted protein is brown and has an absorbance spectrum that displays a characteristic shoulder at 400 nm [Methanocaldococcus jannaschii]
Names used: Taw1 [Methanocaldococcus jannaschii]; tRNA wyosine derivatives biosynthesis protein Taw1 [Methanocaldococcus jannaschii]; TYW1 [Methanocaldococcus jannaschii]

Perche-Letuvee, P.; Kathirvelu, V.; Berggren, G.; Clemancey, M.; Latour, J.M.; Maurel, V.; Douki, T.; Armengaud, J.; Mulliez, E.; Fontecave, M.; Garcia-Serres, R.; Gambarelli, S.; Atta, M. 4-Demethylwyosine synthase from Pyrococcus abyssi is a radical-S-adenosyl-L-methionine enzyme with an additional [4Fe-4S](+2) cluster that interacts with the pyruvate co-substrate (2012), J. Biol. Chem., 287, 41174-41185.
Organisms: Pyrococcus abyssi, Pyrococcus abyssi GE5 / CNCM I-1302 / DSM 25543
Protein: taw1 (Q9V1F9) [Pyrococcus abyssi, Pyrococcus abyssi GE5 / CNCM I-1302 / DSM 25543]
Substrates and products: N1-methylguanine37 in tRNAPhe + pyruvate + S-adenosyl-L-methionine -> 4-demethylwyosine37 in tRNAPhe + L-methionine + 5'-deoxyadenosine + CO2 + H2O [Pyrococcus abyssi, Pyrococcus abyssi GE5 / CNCM I-1302 / DSM 25543]
Cofactors: [4Fe-4S]-center (the N-terminal half of the enzyme beside the radical-SAM cysteine triad, contains an additional highly conserved cysteine motif involved in the coordination of a second [4Fe-4S] cluster. This cluster displays a free coordination site that interacts with pyruvate, the second substrate of the reaction) [Pyrococcus abyssi]
Metals and ions: Iron (protein contains contained up to 8.2 iron and 8.2 sulfide ions per polypeptide chain) [Pyrococcus abyssi]
Subunits: x * 37800, calculated, x * 37000, SDS-PAGE [Pyrococcus abyssi]
Molecular weight: 37000 Da (x * 37800, calculated, x * 37000, SDS-PAGE) [Pyrococcus abyssi]; 37800 Da (x * 37800, calculated, x * 37000, SDS-PAGE) [Pyrococcus abyssi]
pH optimum: 8 (assay at) [Pyrococcus abyssi]
Temperature optimum: 60 °C (assay at) [Pyrococcus abyssi]
Cloning: expression in Escherichia coli [Pyrococcus abyssi]
Purification: purification and reconstitution of recombinant protein [Pyrococcus abyssi]
Names used: TYW1 [Pyrococcus abyssi]

Suzuki, Y.; Noma, A.; Suzuki, T.; Senda, M.; Senda, T.; Ishitani, R.; Nureki, O. Crystal structure of the radical SAM enzyme catalyzing tricyclic modified base formation in tRNA (2007), J. Mol. Biol., 372, 1204-1214.
Organisms: Methanocaldococcus jannaschii, Methanocaldococcus jannaschii DSM 2661, Saccharomyces cerevisiae, Saccharomyces cerevisiae ATCC 204508
Protein: taw1 (Q57705) [Methanocaldococcus jannaschii, Methanocaldococcus jannaschii DSM 2661]; TYW1 (Q08960) [Saccharomyces cerevisiae, Saccharomyces cerevisiae ATCC 204508]
Variants: C444S (loss of activity) [Saccharomyces cerevisiae]; C457S (loss of activity) [Saccharomyces cerevisiae]; C470S (loss of activity) [Saccharomyces cerevisiae]; C479S (loss of activity) [Saccharomyces cerevisiae]; C483S (loss of activity) [Saccharomyces cerevisiae]; C486S (loss of activity) [Saccharomyces cerevisiae]; D597A (loss of activity) [Saccharomyces cerevisiae]; D597N (loss of activity) [Saccharomyces cerevisiae]; E550A (loss of activity) [Saccharomyces cerevisiae]; K459A (loss of activity) [Saccharomyces cerevisiae]; R638A (loss of activity) [Saccharomyces cerevisiae]; S595A (loss of activity) [Saccharomyces cerevisiae]
Crystal structure: to 2.4 A resolution. Enzyme TYW1 assumes an incomplete TIM barrel with (alpha/beta)6 topology, which closely resembles the reported structures of radical SAM enzymes. TYW1 is considered to catalyze the cyclization reaction by utilizing the radical intermediate. construction of a model structure complexed with S-adenosylmethionine and two [4Fe-4S] clusters [Methanocaldococcus jannaschii]

Young, A.; Bandarian, V. Mechanistic studies of the radical S-adenosyl-L-methionine enzyme 4-demethylwyosine synthase reveal the site of hydrogen atom abstraction (2015), Biochemistry, 54, 3569-3572 .
Organisms: Methanocaldococcus jannaschii
Natural substrates and products: N1-methylguanine37 in tRNAPhe + pyruvate + S-adenosyl-L-methionine => 4-demethylwyosine37 in tRNAPhe + L-methionine + 5'-deoxyadenosine + CO2 + H2O
Cofactors: S-adenosyl-L-methionine
Purification: ammonium sulfate precipitation, HiTrap chealting column chromatography, and butyl Sepharose column chromatography
Names used: 4-demethylwyosine synthase; TYW1

Kathirvelu, V.; Perche-Letuvee, P.; Latour, J.; Atta, M.; Forouhar, F.; Gambarelli, S.; Garcia-Serres, R. Spectroscopic evidence for cofactor-substrate interaction in the radical-SAM enzyme TYW1 (2017), Dalton Trans., 46, 13211-13219 .
Organisms: Methanocaldococcus jannaschii
Protein: taw1 (Q57705)
Natural substrates and products: N1-methylguanine37 in tRNAPhe + pyruvate + S-adenosyl-L-methionine -> 4-demethylwyosine37 in tRNAPhe + L-methionine + 5'-deoxyadenosine + CO2 + H2O
Cofactors: S-adenosyl-L-methionine; [4Fe-4S]-center (contains two [4Fe-4S] clusters)
Names used: TYW1

Grell, T.; Young, A.; Drennan, C.; Bandarian, V. Biochemical and structural characterization of a Schiff Base in the radical-mediated biosynthesis of 4-demethylwyosine by TYW1 (2018), J. Am. Chem. Soc., 140, 6842-6852 .
Organisms: Methanocaldococcus jannaschii, Methanocaldococcus jannaschii DSM 2661
Protein: taw1 (Q57705) [Methanocaldococcus jannaschii, Methanocaldococcus jannaschii DSM 2661]
Natural substrates and products: N1-methylguanine37 in tRNAPhe + pyruvate + S-adenosyl-L-methionine => 4-demethylwyosine37 in tRNAPhe + L-methionine + 5'-deoxyadenosine + CO2 + H2O [Methanocaldococcus jannaschii, Methanocaldococcus jannaschii DSM 2661]
Cofactors: S-adenosyl-L-methionine [Methanocaldococcus jannaschii]; [4Fe-4S]-center [Methanocaldococcus jannaschii]
Variants: C195S (the mutant shows reduced activity compared tot he wild type enzyme) [Methanocaldococcus jannaschii]; K41A (inactive) [Methanocaldococcus jannaschii]
Crystal structure: sitting drop vapor diffusion method, using 100 mM KH2PO4/Na2HPO4 pH 6.2, 10% (w/v) PEG 3000 [Methanocaldococcus jannaschii]
Purification: ammonium sulfate precipitation, butyl Sepharose column chromatography, and HiTrap chelating column chromatography [Methanocaldococcus jannaschii]
Names used: TYW1 [Methanocaldococcus jannaschii]